Nac regulon (part 4 of 6)
Escherichia coli K-12 MG1655, RegulonDB 14.5

Nac, "Nitrogen assimilation control," regulates, without a coeffector, genes involved in nitrogen metabolism under nitrogen-limiting conditions . The genes regulated by Nac are transcribed by RNA polymerase σ70. These genes are coupled to the nitrogen regulatory (Ntr) system, which is σ54 dependent, through Nac, whose transcription is activated by NtrC . Using DNA microarray analyses, it was shown that Nac could affect the expression of 25 genes . This transcriptional regulator is negatively autoregulated and is expressed under nitrogen-limiting conditions . Nac belongs to the LysR family and features a helix-turn-helix motif located close to the N terminus .

Encoded by: nac
Also called: Nac
Active forms: Nac
Regulator type: transcription factor
Targets: 556 genes (162 activated, 366 repressed, 28 both)
Site symmetry: inverted-repeat
Sequences: binding site in capitals, flanks in lower case

Regulated transcription units and genes:
- napB: napB, periplasmic nitrate reductase cytochrome c550 protein
    repressor, site ggttacgggaAATAAGAGGTTATTATGggaaattctg at 453.0 from the first gene; strong evidence (automated inference based on sequence pattern discovery; high-throughput chip-seq evidence; high-throughput rna-seq evidence; chip-seq evidence used in manual assertion). PMID 28061857
- napC: napC, menaquinol—cytochrome c reductase NapC
    repressor, site ggttacgggaAATAAGAGGTTATTATGggaaattctg at -6.0 from the first gene; strong evidence (automated inference based on sequence pattern discovery; high-throughput chip-seq evidence; high-throughput rna-seq evidence; chip-seq evidence used in manual assertion). PMID 28061857
- narK: narK, nitrate:nitrite antiporter NarK
    repressor, site tatcaatgatAGATAAAGTTATCTTATcgtttgattt at -85.0 from the first gene; strong evidence (automated inference based on sequence pattern discovery; high-throughput chip-seq evidence; high-throughput rna-seq evidence; chip-seq evidence used in manual assertion). PMID 28061857
- narX: narX, sensor histidine kinase NarX
    repressor, site aaatcaaacgATAAGATAACTTTATCTatcattgata at -254.0 from the first gene; strong evidence (automated inference based on sequence pattern discovery; high-throughput chip-seq evidence; high-throughput rna-seq evidence; chip-seq evidence used in manual assertion). PMID 28061857
- nfrB: nfrB, cyclic di-3',5'-guanylate-activated glycosyltransferase
    repressor, site gtcacaattcATAAAAAACCTTAATATacgccaccct at -51.0 from the first gene; strong evidence (automated inference based on sequence pattern discovery; high-throughput chip-seq evidence; high-throughput rna-seq evidence; chip-seq evidence used in manual assertion). PMID 28061857
- nlpE: nlpE, sensor lipoprotein NlpE
    repressor, site cagcggtcggGAATAAAAAGAAGGAATggatggtgaa at -11.0 from the first gene; strong evidence (automated inference based on sequence pattern discovery; high-throughput chip-seq evidence; high-throughput rna-seq evidence; chip-seq evidence used in manual assertion). PMID 28061857
- nrdG: nrdG, anaerobic ribonucleoside-triphosphate reductase activating protein
    repressor, site ccccggttgcTATAACAAAAGCACATGgcgggtaaat at 107.0 from the first gene; strong evidence (automated inference based on sequence pattern discovery; high-throughput chip-seq evidence; high-throughput rna-seq evidence; chip-seq evidence used in manual assertion). PMID 28061857
- nrfF: nrfF, putative formate-dependent nitrite reductase complex subunit NrfF
    activator, site ccgttaacggGTCAGACGCTGGTGTTAtgggcgctgc at 306.0 from the first gene; strong evidence (automated inference based on sequence pattern discovery; high-throughput chip-seq evidence; high-throughput rna-seq evidence; chip-seq evidence used in manual assertion). PMID 28061857
- nrfG: nrfG, putative formate-dependent nitrite reductase complex subunit NrfG
    activator, site ccgttaacggGTCAGACGCTGGTGTTAtgggcgctgc at -74.0 from the first gene; strong evidence (automated inference based on sequence pattern discovery; high-throughput chip-seq evidence; high-throughput rna-seq evidence; chip-seq evidence used in manual assertion). PMID 28061857
- nudC: nudC, RNA decapping hydrolase
    repressor, site tgggtcgtcaGCCATGAACAAAAATTAtggttgccga at 54.0 from the first gene; strong evidence (automated inference based on sequence pattern discovery; high-throughput chip-seq evidence; high-throughput rna-seq evidence; chip-seq evidence used in manual assertion). PMID 28061857
- nupC: nupC, nucleoside:H+ symporter NupC
    repressor, site tccatacacaACATAGCAGAAATGTATgacagatcac at -134.0 from the first gene; strong evidence (automated inference based on sequence pattern discovery; high-throughput chip-seq evidence; high-throughput rna-seq evidence; chip-seq evidence used in manual assertion). PMID 28061857
- nusA: nusA, transcription termination/antitermination protein NusA
    repressor, site ttgaagatccCATCACCGTTGCTTATAacctggaagt at -272.0 from the first gene; strong evidence (automated inference based on sequence pattern discovery; high-throughput chip-seq evidence; high-throughput rna-seq evidence; chip-seq evidence used in manual assertion). PMID 28061857
- nusB: nusB, transcription antitermination protein NusB
    repressor, site cctgtgattcGCCCTAACAAAAAGTGAtatccaggcc at 411.0 from the first gene; strong evidence (automated inference based on sequence pattern discovery; high-throughput chip-seq evidence; high-throughput rna-seq evidence; chip-seq evidence used in manual assertion). PMID 28061857
- ompA: ompA, outer membrane protein A
    repressor, site acaaaaaagaTTAAACATACCTTATACaagacttttt at -213.0 from the first gene; strong evidence (automated inference based on sequence pattern discovery; high-throughput chip-seq evidence; high-throughput rna-seq evidence; chip-seq evidence used in manual assertion). PMID 28061857
- ompF: ompF, outer membrane porin F
    repressor, site taatttaaatATAAGGAAATCATATAAatagattaaa at -291.0 from the first gene; strong evidence (automated inference based on sequence pattern discovery; high-throughput chip-seq evidence; high-throughput rna-seq evidence; chip-seq evidence used in manual assertion). PMID 28061857
    activator, site taaaaaaaacCATGAGGGTAATAAATAATGATGAAGCGCAATattctggcag at -2.0 from the first gene; weak evidence (chip-exo evidence used in manual assertion; high-throughput rna-seq evidence; chip-seq evidence used in manual assertion). PMID 36685725, 28061857
- ompN: ompN, outer membrane porin N
    repressor, site taaaagtataATTTTTATTTTGTATGTattatcttcg at -184.0 from the first gene; strong evidence (automated inference based on sequence pattern discovery; high-throughput chip-seq evidence; high-throughput rna-seq evidence; chip-seq evidence used in manual assertion). PMID 28061857
- ompR: ompR, DNA-binding transcriptional dual regulator OmpR
    repressor, site gcacattgggTATAACGTGATCATATCaacagaatca at -177.0 from the first gene; strong evidence (automated inference based on sequence pattern discovery; high-throughput chip-seq evidence; high-throughput rna-seq evidence; chip-seq evidence used in manual assertion). PMID 28061857
- ompT: ompT, DLP12 prophage; omptin family outer membrane protease OmpT
    repressor, site taagttagatATAAAAAATACATATTCaatcattaaa at -40.0 from the first gene; strong evidence (automated inference based on sequence pattern discovery; high-throughput chip-seq evidence; high-throughput rna-seq evidence; chip-seq evidence used in manual assertion). PMID 28061857
- oppA: oppA, oligopeptide ABC transporter periplasmic binding protein
    activator, site gtacgaatcgACATAAGGTGATCGTCTgaatcaccag at -159.0 from the first gene; strong evidence (automated inference based on sequence pattern discovery; high-throughput chip-seq evidence; high-throughput rna-seq evidence; chip-seq evidence used in manual assertion). PMID 28061857, 36685725
- oppC: oppC, murein tripeptide ABC transporter / oligopeptide ABC transporter inner membrane subunit OppC
    repressor, site ggttctatggTTATCGAAACCATTTATggtttgccgg at -182.0 from the first gene; strong evidence (automated inference based on sequence pattern discovery; high-throughput chip-seq evidence; high-throughput rna-seq evidence; chip-seq evidence used in manual assertion). PMID 28061857
- osmB: osmB, osmotically-inducible lipoprotein OsmB
    activator, site acttattcttAGCTATTATAGTTATAGagagcttact at -50.0 from the first gene; strong evidence (automated inference based on sequence pattern discovery; high-throughput chip-seq evidence; high-throughput rna-seq evidence; chip-seq evidence used in manual assertion). PMID 28061857
- osmY: osmY, osmotically inducible protein Y
    repressor, site tgcgccctgtCAATTTCCCTTCCTTATtagccgctta at -347.0 from the first gene; strong evidence (automated inference based on sequence pattern discovery; high-throughput chip-seq evidence; high-throughput rna-seq evidence; chip-seq evidence used in manual assertion). PMID 28061857
- pabC: pabC, aminodeoxychorismate lyase
    repressor, site aacaattctcTGATAAGGAGCCGGTATgttcttaatt at -7.0 from the first gene; strong evidence (automated inference based on sequence pattern discovery; high-throughput chip-seq evidence; high-throughput rna-seq evidence; chip-seq evidence used in manual assertion). PMID 28061857
- pdxK: pdxK, pyridoxine/pyridoxal/pyridoxamine kinase
    repressor, site gattttcttcATTGAATTACCTTATCCttgttttgtg at -98.0 from the first gene; strong evidence (automated inference based on sequence pattern discovery; high-throughput chip-seq evidence; high-throughput rna-seq evidence; chip-seq evidence used in manual assertion). PMID 28061857
- pfkB: pfkB, 6-phosphofructokinase 2
    activator, site gaaatcagccTATAGGAGGAAATGATGgtacgtatct at -6.0 from the first gene; strong evidence (automated inference based on sequence pattern discovery; automated inference based on similarity to consensus sequences; high-throughput chip-seq evidence; high-throughput rna-seq evidence; chip-seq evidence used in manual assertion). PMID 28061857
- pgaA: pgaA, partially deacetylated poly-β-1,6-N-acetyl-D-glucosamine export porin
    activator, site tgggccgggcAAGATAAACAGGTTATTaccgtttaca at 246.0 from the first gene; strong evidence (automated inference based on sequence pattern discovery; high-throughput chip-seq evidence; high-throughput rna-seq evidence; chip-seq evidence used in manual assertion). PMID 28061857
- phoB: phoB, DNA-binding transcriptional dual regulator PhoB
    repressor, site ccacggaaatCAATAACCTGAAGATATgtgcgacgag at -101.0 from the first gene; strong evidence (automated inference based on sequence pattern discovery; high-throughput chip-seq evidence; high-throughput rna-seq evidence; chip-seq evidence used in manual assertion). PMID 28061857
- phoH: phoH, ATP-binding protein PhoH
    repressor, site agcgctggagGAATACGTTAAACCTATcggcggcggt at -432.0 from the first gene; strong evidence (automated inference based on sequence pattern discovery; high-throughput chip-seq evidence; high-throughput rna-seq evidence; chip-seq evidence used in manual assertion). PMID 28061857
- pitB: pitB, metal phosphate:H+ symporter PitB
    activator, site attaatcaaaATATTCAATATTTATATattccaatat at -223.0 from the first gene; strong evidence (automated inference based on sequence pattern discovery; high-throughput chip-seq evidence; high-throughput rna-seq evidence; chip-seq evidence used in manual assertion). PMID 28061857
- pldA: pldA, outer membrane phospholipase A
    repressor, site ctttaggaagGGATAACTAACGGCTATggagttaagt at -82.0 from the first gene; strong evidence (automated inference based on sequence pattern discovery; high-throughput chip-seq evidence; high-throughput rna-seq evidence; chip-seq evidence used in manual assertion). PMID 28061857
- pntA: pntA, pyridine nucleotide transhydrogenase subunit α
    repressor, site gcaaaccatcATCAATAAAACCGATGGaagggaatat at -20.0 from the first gene; strong evidence (automated inference based on sequence pattern discovery; high-throughput chip-seq evidence; chip-exo evidence used in manual assertion; high-throughput rna-seq evidence; chip-seq evidence used in manual assertion). PMID 28061857, 36685725
- polA: polA, DNA polymerase I
    repressor, site ggtgacgccaAATATTACGCTTATCAAtaccatgacg at 449.0 from the first gene; strong evidence (automated inference based on sequence pattern discovery; high-throughput chip-seq evidence; high-throughput rna-seq evidence; chip-seq evidence used in manual assertion). PMID 28061857
- ppc: ppc, phosphoenolpyruvate carboxylase
    repressor, site taacatttccATAAGTTACGCTTATTTaaagcgtcgt at -202.0 from the first gene; strong evidence (automated inference based on sequence pattern discovery; high-throughput chip-seq evidence; high-throughput rna-seq evidence; chip-seq evidence used in manual assertion). PMID 28061857
- ppdC: ppdC, prepilin-type N-terminal cleavage/methylation domain-containing protein PpdC
    activator, site ttactggcagATAATGAAGCCTTATTGattgccggtt at -122.0 from the first gene; strong evidence (automated inference based on sequence pattern discovery; high-throughput chip-seq evidence; high-throughput rna-seq evidence; chip-seq evidence used in manual assertion). PMID 28061857
- ppiB: ppiB, peptidyl-prolyl cis-trans isomerase B
    repressor, site cggttatgctATAACACCACCCTATATatgacccgaa at -58.0 from the first gene; strong evidence (automated inference based on sequence pattern discovery; high-throughput chip-seq evidence; high-throughput rna-seq evidence; chip-seq evidence used in manual assertion). PMID 28061857
- prmB: prmB, ribosomal protein L3 N5-glutamine methyltransferase
    repressor, site gctgcatcgcCATTGCCTGTGCTTATGccttcccgga at 448.0 from the first gene; strong evidence (automated inference based on sequence pattern discovery; high-throughput chip-seq evidence; high-throughput rna-seq evidence; chip-seq evidence used in manual assertion). PMID 28061857
- pstC: pstC, phosphate ABC transporter membrane subunit PstC
    repressor, site cgcgtttaacTGAAGAGTAACTTATGGctgcaaccaa at -5.0 from the first gene; strong evidence (automated inference based on sequence pattern discovery; high-throughput chip-seq evidence; high-throughput rna-seq evidence; chip-seq evidence used in manual assertion). PMID 28061857
- pstS: pstS, phosphate ABC transporter periplasmic binding protein
    repressor, site taaaactgtcATATTCCTTACATATAActgtcacctg at -82.0 from the first gene; strong evidence (automated inference based on sequence pattern discovery; high-throughput chip-seq evidence; high-throughput rna-seq evidence; chip-seq evidence used in manual assertion). PMID 28061857
- ptrA: ptrA, protease 3
    repressor, site ttcaggaaacCATCCGTAAAAGTGATAaagataaccg at 106.0 from the first gene; strong evidence (automated inference based on sequence pattern discovery; high-throughput chip-seq evidence; high-throughput rna-seq evidence; chip-seq evidence used in manual assertion). PMID 28061857
- pyrB: pyrB, aspartate carbamoyltransferase catalytic subunit
    repressor, site gctaatccgcTATATCAGAAACATATCatttccataa at 21.0 from the first gene; strong evidence (automated inference based on sequence pattern discovery; high-throughput chip-seq evidence; high-throughput rna-seq evidence; chip-seq evidence used in manual assertion). PMID 28061857
- pyrL: pyrL, pyrBI operon leader peptide
    activator, site actccgccctATAAGTCGGATGAATGGaataaaatgc at -235.0 from the first gene; strong evidence (automated inference based on sequence pattern discovery; high-throughput chip-seq evidence; high-throughput rna-seq evidence; chip-seq evidence used in manual assertion). PMID 28061857
- queF: queF, 7-cyano-7-deazaguanine reductase
    repressor, site ggaaggccagCCGATAGGTCATTTTAAtggcacttgc at 428.0 from the first gene; strong evidence (automated inference based on sequence pattern discovery; high-throughput chip-seq evidence; high-throughput rna-seq evidence; chip-seq evidence used in manual assertion). PMID 28061857
- rcsA: rcsA, DNA-binding transcriptional activator RcsA
    repressor, site ggccccgcaaTTATCCATTTTTGTTATtggatttcca at -437.0 from the first gene; strong evidence (automated inference based on sequence pattern discovery; high-throughput chip-seq evidence; high-throughput rna-seq evidence; chip-seq evidence used in manual assertion). PMID 28061857
- rep: rep, ATP-dependent DNA helicase Rep
    repressor, site gcatgcgttgCCATTAATTTTTCCGTTgagcacgaca at -375.0 from the first gene; strong evidence (automated inference based on sequence pattern discovery; high-throughput chip-seq evidence; high-throughput rna-seq evidence; chip-seq evidence used in manual assertion). PMID 28061857
- rfbB: rfbB, dTDP-glucose 4,6-dehydratase 1
    repressor, site ttgaaaccaaTATTGTTGGTACTTATGtccttttgga at 307.0 from the first gene; strong evidence (automated inference based on sequence pattern discovery; high-throughput chip-seq evidence; high-throughput rna-seq evidence; chip-seq evidence used in manual assertion). PMID 28061857
- rfbC: rfbC, dTDP-4-dehydrorhamnose 3,5-epimerase
    activator, site tgtaccactaATAAAGAATAATTATGGgcagtatctt at -45.0 from the first gene; strong evidence (automated inference based on sequence pattern discovery; high-throughput chip-seq evidence; high-throughput rna-seq evidence; chip-seq evidence used in manual assertion). PMID 28061857
- rimP: rimP, ribosome maturation factor RimP
    repressor, site agttgcggttATAGGGTTCAGTTATATaaagccccga at -94.0 from the first gene; strong evidence (automated inference based on sequence pattern discovery; high-throughput chip-seq evidence; high-throughput rna-seq evidence; chip-seq evidence used in manual assertion). PMID 28061857
- rluE: rluE, 23S rRNA pseudouridine2457 synthase
    activator, site gcggcaattcATAATCTCTGAAAATACcatgcaaaaa at 20.0 from the first gene; strong evidence (automated inference based on sequence pattern discovery; high-throughput chip-seq evidence; high-throughput rna-seq evidence; chip-seq evidence used in manual assertion). PMID 28061857
- rnlB: rnlB, CP4-57 prophage; antitoxin RnlB
    repressor, site tctcaggggcTCTAAAAGCTGTCGTTAtggcgaccgg at 43.0 from the first gene; strong evidence (automated inference based on sequence pattern discovery; high-throughput chip-seq evidence; high-throughput rna-seq evidence; chip-seq evidence used in manual assertion). PMID 28061857
- rplU: rplU, 50S ribosomal subunit protein L21
    repressor, site attcgcgcccTATTGTGAATATTTATAgcgcactctg at -56.0 from the first gene; strong evidence (automated inference based on sequence pattern discovery; high-throughput chip-seq evidence; high-throughput rna-seq evidence; chip-seq evidence used in manual assertion). PMID 28061857
- rpmH: rpmH, 50S ribosomal subunit protein L34
    activator, site tttacgccgcATATTGGAAAATTTAATgaccatagac at -317.0 from the first gene; strong evidence (automated inference based on sequence pattern discovery; high-throughput chip-seq evidence; high-throughput rna-seq evidence; chip-seq evidence used in manual assertion). PMID 28061857
- rpoZ: rpoZ, RNA polymerase subunit ω
    repressor, site ccattacgccGAATATGATTATCTGATtgtgaatgat at -187.0 from the first gene; strong evidence (automated inference based on sequence pattern discovery; high-throughput chip-seq evidence; high-throughput rna-seq evidence; chip-seq evidence used in manual assertion). PMID 28061857
- rsd: rsd, regulator of sigma D
    repressor, site tcggcaaccaTAATTTTTGTTCATGGCtgacgaccca at -149.0 from the first gene; strong evidence (automated inference based on sequence pattern discovery; high-throughput chip-seq evidence; high-throughput rna-seq evidence; chip-seq evidence used in manual assertion). PMID 28061857
- rutB: rutB, ureidoacrylate amidohydrolase
    activator, site tcgtggtggaTATGCAAAACGCTTATGccacgccagg at 79.0 from the first gene; strong evidence (automated inference based on sequence pattern discovery; high-throughput chip-seq evidence; high-throughput rna-seq evidence; chip-seq evidence used in manual assertion). PMID 28061857
- sbcD: sbcD, ATP-dependent structure-specific DNA nuclease - SbcD subunit
    repressor, site ctcgtcgcacATATCTTCAGGTTATTGatttccgtgg at -89.0 from the first gene; strong evidence (automated inference based on sequence pattern discovery; high-throughput chip-seq evidence; high-throughput rna-seq evidence; chip-seq evidence used in manual assertion). PMID 28061857
- scpB: scpB, methylmalonyl-CoA decarboxylase
    repressor, site caaagtggcgGTCATTGAGTTTAACTAtggccgaaaa at 53.0 from the first gene; strong evidence (automated inference based on sequence pattern discovery; high-throughput chip-seq evidence; high-throughput rna-seq evidence; chip-seq evidence used in manual assertion). PMID 28061857
- sdaA: sdaA, L-serine deaminase I
    repressor, site tgtcctggtaCGAACAGTATTTTGTATggggaatgac at -251.0 from the first gene; strong evidence (automated inference based on sequence pattern discovery; high-throughput chip-seq evidence; high-throughput rna-seq evidence; chip-seq evidence used in manual assertion). PMID 28061857
- sdhC: sdhC, succinate:quinone oxidoreductase, membrane protein SdhC
    activator, site ccacactgttACATAAGTTAATCTTAGgtgaaatacc at -435.0 from the first gene; strong evidence (automated inference based on sequence pattern discovery; high-throughput chip-seq evidence; high-throughput rna-seq evidence; chip-seq evidence used in manual assertion). PMID 28061857
- secG: secG, Sec translocon subunit SecG
    repressor, site aagctcttttAGTAGTTTTCCTTATTGtggcaattgg at 25.0 from the first gene; strong evidence (automated inference based on sequence pattern discovery; high-throughput chip-seq evidence; high-throughput rna-seq evidence; chip-seq evidence used in manual assertion). PMID 28061857
- selC: selC, tRNA-Sec(UCA)
    activator, site aggaatacctGGTCTAAGGTTTTGTGAtggacgatga at 195.0 from the first gene; strong evidence (automated inference based on sequence pattern discovery; high-throughput chip-seq evidence; high-throughput rna-seq evidence; chip-seq evidence used in manual assertion). PMID 28061857
- shiA: shiA, shikimate:H+ symporter
    repressor, site cgaggtagtcTCATAAGGTTCGTTTATagatcgacgg at -76.0 from the first gene; strong evidence (automated inference based on sequence pattern discovery; high-throughput chip-seq evidence; high-throughput rna-seq evidence; chip-seq evidence used in manual assertion). PMID 28061857
- shoB: shoB, toxic peptide ShoB
    activator, site gtgccctacgCATTCGGTACACTTATCgctgttaatc at 421.0 from the first gene; strong evidence (automated inference based on sequence pattern discovery; high-throughput chip-seq evidence; high-throughput rna-seq evidence; chip-seq evidence used in manual assertion). PMID 28061857
- sibA: sibA, small RNA SibA
    activator, site atttgttcgcTCATAAGAAATCCTTTCttagagaatt at -178.0 from the first gene; strong evidence (automated inference based on sequence pattern discovery; high-throughput chip-seq evidence; high-throughput rna-seq evidence; chip-seq evidence used in manual assertion). PMID 28061857
- sibE: sibE, small RNA SibE
    repressor, site cgagcttcatCATAACCCTTTCCTTATacaaggcccc at 105.0 from the first gene; strong evidence (automated inference based on sequence pattern discovery; high-throughput chip-seq evidence; high-throughput rna-seq evidence; chip-seq evidence used in manual assertion). PMID 28061857
- spf: spf, small regulatory RNA Spot 42
    repressor, site tttgtgatggCTATTAGAAATTCCTATgcaacaactg at -76.0 from the first gene; strong evidence (automated inference based on sequence pattern discovery; high-throughput chip-seq evidence; high-throughput rna-seq evidence; chip-seq evidence used in manual assertion). PMID 28061857
- srlR: srlR, DNA-binding transcriptional repressor SrlR
    repressor, site acatgccggaACCGTCATTCGTACTTAtggcggagtg at 149.0 from the first gene; strong evidence (automated inference based on sequence pattern discovery; high-throughput chip-seq evidence; high-throughput rna-seq evidence; chip-seq evidence used in manual assertion). PMID 28061857
- ssuE: ssuE, NADPH-dependent FMN reductase
    repressor, site aacaattggtTATAAGGAGAGAGTATGcgtgtcatca at -6.0 from the first gene; strong evidence (automated inference based on sequence pattern discovery; high-throughput chip-seq evidence; high-throughput rna-seq evidence; chip-seq evidence used in manual assertion). PMID 28061857
- stfR: stfR, Rac prophage; putative prophage side tail fiber protein StfR
    repressor, site gaatccgtggCCATTGATATTGCTTATgaaggccccg at -139.0 from the first gene; strong evidence (automated inference based on sequence pattern discovery; high-throughput chip-seq evidence; high-throughput rna-seq evidence; chip-seq evidence used in manual assertion). PMID 28061857
- sucA: sucA, subunit of E1(0) component of 2-oxoglutarate dehydrogenase
    repressor, site cttgttagcgGCATATCGTTTCCTGATtgatagccgt at -478.0 from the first gene; strong evidence (automated inference based on sequence pattern discovery; high-throughput chip-seq evidence; chip-exo evidence used in manual assertion; high-throughput rna-seq evidence; inferred from expression pattern; chip-seq evidence used in manual assertion). PMID 28061857, 36440827, 36685725
    activator, site cttgttagcgGCATATCGTTTCCTGATtgatagccgt at -478.0 from the first gene; strong evidence (automated inference based on sequence pattern discovery; high-throughput chip-seq evidence; chip-exo evidence used in manual assertion; high-throughput rna-seq evidence; inferred from expression pattern; chip-seq evidence used in manual assertion). PMID 28061857, 36440827, 36685725
- tauA: tauA, taurine ABC transporter periplasmic binding protein
    repressor, site atgcgaatatAATAGTTTTATTATATGtattgatatt at -247.0 from the first gene; strong evidence (automated inference based on sequence pattern discovery; high-throughput chip-seq evidence; high-throughput rna-seq evidence; chip-seq evidence used in manual assertion). PMID 28061857
- tdcA: tdcA, DNA-binding transcriptional activator TdcA
    repressor, site atgttatcgcCATAAAATATGGTTATCcccgtcattt at -205.0 from the first gene; strong evidence (automated inference based on sequence pattern discovery; high-throughput chip-seq evidence; high-throughput rna-seq evidence; chip-seq evidence used in manual assertion). PMID 28061857
- tfaQ: tfaQ, Qin prophage; putative tail fiber assembly protein TfaQ
    repressor, site cgtcaaaaacATCGCATTTAACTATATtgtgaggctt at -24.0 from the first gene; strong evidence (automated inference based on sequence pattern discovery; high-throughput chip-seq evidence; high-throughput rna-seq evidence; chip-seq evidence used in manual assertion). PMID 28061857
- tfaR: tfaR, Rac prophage; putative tail fiber assembly protein TfaR
    repressor, site acaaccacggACCATAAAAATTTATAAtctgctggcc at 38.0 from the first gene; strong evidence (automated inference based on sequence pattern discovery; high-throughput chip-seq evidence; high-throughput rna-seq evidence; chip-seq evidence used in manual assertion). PMID 28061857
- tff: tff, putative small RNA T44
    repressor, site tcttgattgaGATAGCCATTAATTCTGtccatcagcg at -206.0 from the first gene; strong evidence (automated inference based on sequence pattern discovery; high-throughput chip-seq evidence; high-throughput rna-seq evidence; chip-seq evidence used in manual assertion). PMID 28061857
- thiL: thiL, thiamine monophosphate kinase
    repressor, site cctgtgattcGCCCTAACAAAAAGTGAtatccaggcc at -86.0 from the first gene; strong evidence (automated inference based on sequence pattern discovery; high-throughput chip-seq evidence; high-throughput rna-seq evidence; chip-seq evidence used in manual assertion). PMID 28061857
- thrS: thrS, threonine—tRNA ligase
    repressor, site aaatgcctgtTATAACTCTTCCTGATGgcagccaacg at 16.0 from the first gene; strong evidence (automated inference based on sequence pattern discovery; high-throughput chip-seq evidence; high-throughput rna-seq evidence; chip-seq evidence used in manual assertion). PMID 28061857
- tnaA: tnaA, tryptophanase
    repressor, site agtgcattatGAATATCTTACATATATgtgtgacctc at -285.0 from the first gene; strong evidence (automated inference based on sequence pattern discovery; high-throughput chip-seq evidence; high-throughput rna-seq evidence; chip-seq evidence used in manual assertion). PMID 28061857
- tnaB: tnaB, tryptophan:H+ symporter TnaB
    repressor, site aaaagcactcTGCATTTTGGGGTGTTAtggttatagc at 37.0 from the first gene; strong evidence (automated inference based on sequence pattern discovery; high-throughput chip-seq evidence; high-throughput rna-seq evidence; chip-seq evidence used in manual assertion). PMID 28061857
- tnaC: tnaC, tnaAB operon leader peptide
    activator, site agtgcattatGAATATCTTACATATATgtgtgacctc at 10.0 from the first gene; strong evidence (automated inference based on sequence pattern discovery; high-throughput chip-seq evidence; high-throughput rna-seq evidence; chip-seq evidence used in manual assertion). PMID 28061857
- tolB: tolB, Tol-Pal system periplasmic protein TolB
    repressor, site cattacgagtAGCATTTGGTTTTCTCAtactgtgggc at 28.0 from the first gene; strong evidence (automated inference based on sequence pattern discovery; high-throughput chip-seq evidence; high-throughput rna-seq evidence; chip-seq evidence used in manual assertion). PMID 28061857
- tomB: tomB, Hha toxicity modulator TomB
    activator, site gataaaattcATAAAAAATACTGATTGttagttaatt at -410.0 from the first gene; strong evidence (automated inference based on sequence pattern discovery; high-throughput chip-seq evidence; high-throughput rna-seq evidence; chip-seq evidence used in manual assertion). PMID 28061857
- torA: torA, trimethylamine N-oxide reductase 1
    repressor, site acatggtgaaCGATATCAAACCGATCTgggcttatgc at -229.0 from the first gene; strong evidence (automated inference based on sequence pattern discovery; high-throughput chip-seq evidence; high-throughput rna-seq evidence; chip-seq evidence used in manual assertion). PMID 28061857
- trxB: trxB, thioredoxin reductase
    repressor, site tttattcatcATTTAATCGGCTTATAAagcgggaaat at -172.0 from the first gene; strong evidence (automated inference based on sequence pattern discovery; high-throughput chip-seq evidence; high-throughput rna-seq evidence; chip-seq evidence used in manual assertion). PMID 28061857
- ubiA: ubiA, 4-hydroxybenzoate octaprenyltransferase
    repressor, site accgttgtacTAAGAGGAAAAAAATATggagtggagt at -7.0 from the first gene; strong evidence (automated inference based on sequence pattern discovery; high-throughput chip-seq evidence; high-throughput rna-seq evidence; chip-seq evidence used in manual assertion). PMID 28061857
- uhpA: uhpA, DNA-binding transcriptional activator UhpA
    repressor, site tggagcagatGATAAGCCAAATCGATAagctggaaga at -164.0 from the first gene; strong evidence (automated inference based on sequence pattern discovery; high-throughput chip-seq evidence; high-throughput rna-seq evidence; chip-seq evidence used in manual assertion). PMID 28061857
- uspA: uspA, universal stress protein A
    repressor, site actactctgaCCTATACACCGGGCTTAttgatgtgaa at 142.0 from the first gene; strong evidence (automated inference based on sequence pattern discovery; high-throughput chip-seq evidence; high-throughput rna-seq evidence; chip-seq evidence used in manual assertion). PMID 28061857
- uspG: uspG, universal stress protein G
    repressor, site ggataaatatTATAATCATGGCGAATGatttgttcat at -40.0 from the first gene; strong evidence (automated inference based on sequence pattern discovery; high-throughput chip-seq evidence; high-throughput rna-seq evidence; chip-seq evidence used in manual assertion). PMID 28061857
- uvrY: uvrY, DNA-binding transcriptional activator UvrY
    repressor, site ggagtataccATAAGCTTTGCTAAAAAtagcagtggt at -385.0 from the first gene; strong evidence (automated inference based on sequence pattern discovery; high-throughput chip-seq evidence; high-throughput rna-seq evidence; chip-seq evidence used in manual assertion). PMID 28061857
- uxaC: uxaC, D-glucoronate/D-galacturonate isomerase
    repressor, site gcatcgcaccATAAGCAAGCTAGCTCActcgttgaga at -30.0 from the first gene; strong evidence (automated inference based on sequence pattern discovery; high-throughput chip-seq evidence; high-throughput rna-seq evidence; chip-seq evidence used in manual assertion). PMID 28061857
- waaF: waaF, ADP-heptose—LPS heptosyltransferase 2
    repressor, site ggtggaacgcTATATAGCGCTGGCCTAtgacaaaggc at 410.0 from the first gene; strong evidence (automated inference based on sequence pattern discovery; high-throughput chip-seq evidence; high-throughput rna-seq evidence; chip-seq evidence used in manual assertion). PMID 28061857
- waaG: waaG, lipopolysaccharide glucosyltransferase I
    repressor, site gagcagggtaAATCGACGAAACTTATGatgctgaccg at 414.0 from the first gene; strong evidence (automated inference based on sequence pattern discovery; high-throughput chip-seq evidence; high-throughput rna-seq evidence; chip-seq evidence used in manual assertion). PMID 28061857
- wcaE: wcaE, GDP-Fuc:2/3-O-Ac-α-L-Fuc-(1→3)-α-D-Glc-PP-Und α-(1,4)-fucosyltransferase
    activator, site tggtgtggtaATCGCGTTTCCTTATATttccacccgt at -446.0 from the first gene; strong evidence (automated inference based on sequence pattern discovery; high-throughput chip-seq evidence; high-throughput rna-seq evidence; chip-seq evidence used in manual assertion). PMID 28061857
- wcaF: wcaF, colanic acid biosynthesis acetyltransferase WcaF
    activator, site aagtctgaatATAAGGAAAACCAATGCaagatttaag at -5.0 from the first gene; strong evidence (automated inference based on sequence pattern discovery; high-throughput chip-seq evidence; high-throughput rna-seq evidence; chip-seq evidence used in manual assertion). PMID 28061857
- wrbA: wrbA, NAD(P)H:quinone oxidoreductase
    activator, site ataattatccATAAGCCGCTCTTATGAttaaaaaaac at -186.0 from the first gene; strong evidence (automated inference based on sequence pattern discovery; high-throughput chip-seq evidence; high-throughput rna-seq evidence; chip-seq evidence used in manual assertion). PMID 28061857
- wza: wza, outer membrane polysaccharide export protein Wza
    repressor, site ttcaattaccATAATGTCACCTTATATtcggaagtta at -302.0 from the first gene; strong evidence (automated inference based on sequence pattern discovery; high-throughput chip-seq evidence; high-throughput rna-seq evidence; chip-seq evidence used in manual assertion). PMID 28061857
